Reaction: 16-methyl-pentadecanoyl-ACP (MNXM1091634) [side 1] = 16-methyl-pentadecanoyl-ACP (MNXM1091634) [side 2]
Mass and charge balanced. Transport between compartments.
Compounds:
- 16-methyl-pentadecanoyl-ACP (MNXM1091634; biggM:16mpACP)

The same reaction in each source database:
- BiGG: 16-methyl-pentadecanoyl-ACP [model boundary] = 16-methyl-pentadecanoyl-ACP [extracellular]

Names: 16-methyl-pentadecanoyl-ACP exchange

Source identifiers: BiGG EX_16mpACP_e
MetaNetX MNXR156303
